SRSF12: pathway-derived functional interactions
Reactome functional interaction network. Organism: Homo sapiens.

SRSF12 acts on [catalysis, same complex, shared input] ACIN1, AQR, BCAS2, BUD13, BUD31, C9ORF78, CACTIN, CASC3, CCAR1, CCDC12, CDC40, CDC5L, CHERP, CRNKL1, CTNNBL1, CWC15, CWC22, CWC25, CWC27, DDX41, DDX42, DDX46, DHX16, DHX35, DHX38, DHX8, DNAJC8, EIF4A3, FAM32A, FAM50A, GPATCH1, GPKOW, HSPA8, ISY1, LENG1, MAGOH, MAGOHB, MFAP1, NKAP, NSRP1, PHF5A, PLRG1, PNN, PPIE, PPIG, PPIL1, PPIL2, PPIL3, PPIL4, PPP1R8, PPWD1, PRCC, PRKRIP1, PRPF18, PRPF19, PRPF38A, PUF60, RBM17, RBM22, RBM5, RBM8A, RBMX2, RNF113A, RNPS1, SAP18, SDE2, SF3A1, SF3A2, SF3A3, SF3B1, SF3B2, SF3B3, SF3B4, SF3B5, SF3B6, SLU7, SMNDC1, SNIP1, SNRPA1, SNRPB2, SNRPN, SNW1, STEEP1, SYF2, TCERG1, U2SURP, UBL5, UPF3B, WBP4, WDR70, XAB2, YJU2, ZMAT2, ZNF830.
SRSF12 acts on [catalysis, shared input] CWF19L2, GCFC2, TFIP11.
SRSF12 acts on and is acted on by [catalysis, same complex, shared input] DHX15, PQBP1, SNRPB, SNRPD1, SNRPD2, SNRPD3, SNRPE, SNRPF, SNRPG, WBP11.
SRSF12 is functionally linked, without direction, to [same complex, shared input] ALYREF, DDX23, DDX39B, DDX5, DHX9, EFTUD2, GTF2F1, GTF2F2, HTATSF1, IK, LSM2, LSM3, LSM4, LSM5, LSM6, LSM7, LSM8, LUC7L3, MTREX, NCBP1, NCBP2, POLR2A, POLR2B, POLR2C, POLR2D, POLR2E, POLR2F, POLR2G, POLR2H, POLR2I, POLR2J, POLR2K, POLR2L, PPIH, PRP4K, PRPF3, PRPF31, PRPF4, PRPF40A, PRPF6, PRPF8, RBM25, RBM39, RBM42, RBM7, SART1, SF1, SMU1, SNRNP200, SNRNP27, SNRNP40, SNRNP70, SNRPA, SNRPC, SNU13, SRRM1, SRRM2, SRRT, SUGP1, TXNL4A, U2AF1, U2AF1L4, U2AF2, USP39.